Tetrahydrofolate interconversion in Shewanella sediminis (strain HAW-EB3)

Class: One-carbon metabolism

Member: Formate--tetrahydrofolate ligase, gene fhs (Ssed_0612), UniProt A8FQV1, EC 6.3.4.3
  (6S)-5,6,7,8-tetrahydrofolate + formate + ATP = (6R)-10-formyltetrahydrofolate + ADP + phosphate [RHEA:20221]
  Evidence for the pathway: by sequence model
Member: Bifunctional protein FolD, gene folD (Ssed_1539), UniProt A8FTH7, EC 1.5.1.5, 3.5.4.9
  (6R)-5,10-methylene-5,6,7,8-tetrahydrofolate + NADP(+) = (6R)-5,10-methenyltetrahydrofolate + NADPH [RHEA:22812]
  (6R)-5,10-methenyltetrahydrofolate + H2O = (6R)-10-formyltetrahydrofolate + H(+) [RHEA:23700]
  Function: Catalyzes the oxidation of 5,10-methylenetetrahydrofolate to 5,10-methenyltetrahydrofolate and then the hydrolysis of 5,10-methenyltetrahydrofolate to 10-formyltetrahydrofolate.
  Evidence for the pathway: by sequence model
Member: Serine hydroxymethyltransferase, gene glyA (Ssed_1271), UniProt A8FSQ9, EC 2.1.2.1
  (6R)-5,10-methylene-5,6,7,8-tetrahydrofolate + glycine + H2O = (6S)-5,6,7,8-tetrahydrofolate + L-serine [RHEA:15481]
  Cofactors: pyridoxal 5'-phosphate
  Location: Cytoplasm
  Function: Catalyzes the reversible interconversion of serine and glycine with tetrahydrofolate (THF) serving as the one-carbon carrier. This reaction serves as the major source of one-carbon groups required for the biosynthesis of purines, thymidylate, methionine, and other important biomolecules. Also exhibits THF-independent aldolase activity toward beta-hydroxyamino acids, producing glycine and aldehydes, via a retro-aldol mechanism.
  Evidence for the pathway: by sequence model
